MNXR195004: reaction in the MetaNetX namespace

Reaction: D-Ribose 5-triphosphate + adenine = ATP + H2O
Not balanced or not checked.
Compounds:
- D-Ribose 5-triphosphate (MNXM1137144; sabiorkM:1472)
- adenine (MNXM168; chebi:16708), C5H5N5, charge 0, SMILES NC1=C2N=CNC2=NC=N1
- ATP (MNXM3; chebi:30616), C10H12N5O13P3, charge -4, SMILES NC1=NC=NC2=C1N=CN2[C@@H]1O[C@H](COP(=O)([O-])OP(=O)([O-])OP(=O)([O-])[O-])[C@@H](O)[C@H]1O
- H2O (WATER; mnx:WATER), H2O, charge 0, SMILES [H]O[H]
EC numbers: 3.2.2

The same reaction in each source database:
- SABIO-RK 15583: ATP + H2O = Adenine + D-Ribose 5-triphosphate
